Development and implementation of the SUM breast cancer cell line functional genomics knowledge base
Development and implementation of the SUM breast cancer cell line functional genomics knowledge base. Stephen P. Ethier, et al. NPJ Breast Cancer. 2020;6:30. PMC7374090, F6

KEGG Pathway Engine generated data showing the essentialness of the TGF-beta and WNT signaling pathways in the SUM-229 cells.
